A drug

Efficacy
* Active immunization (polio)

Interactions
* Drug interaction

The drug described above: Poliovirus vaccine inactivated (USP)
KEGG drug D05543
Also called: Ipol (TN)

Classification
* USP drug classification > Immunological Agents > Vaccines > Polio > Poliovirus Vaccine, Inactivated
* Therapeutic category of drugs in Japan > 6  Agents against pathologic organisms and parasites > 63  Biological preparations > 631  Vaccines > 6313  Viral vaccines
* New drug approvals in Japan [br08318.html] > Drugs with new active ingredients

Comment
* Therapeutic category: 6313
* Product: D05543<JP/US>

Cross-references
* PubChem: 47207208
